One subsystem of iSbBS512_1146, a genome-scale metabolic model of Shigella boydii CDC 3083-94: 3 reactions and 6 genes.

1. Transport (cytoplasm to periplasm)
   Undecaprenyl phosphate-4-amino-4-deoxy-L-arabinose [cytosol] => Undecaprenyl phosphate-4-amino-4-deoxy-L-arabinose [periplasm]
   MetaNetX MNXR105114

2. Phosphoethanolamine lipid IVa transport via vector periplasm to extracellular
   Periplasmic lipid A binding protein + 1' Phosphoethanolamin lipidIVa => 1' Phosphoethanolamin lipidIVa  (periplasm)
   Genes: (lptB and lptF and SbBS512_E4818) or (lptB and lptF and SbBS512_E4818 and SbBS512_E3571)
   MetaNetX MNXR138264

3. Phosphoethanolamine lipid IVa transport via vector periplasm to extracellular
   1' Phosphoethanolamin lipidIVa [periplasm] => Periplasmic lipid A binding protein [periplasm] + 1' Phosphoethanolamin lipidIVa [extracellular space]
   Genes: imp and SbBS512_E0610
   MetaNetX MNXR138265

Genes: lptB, lptF, SbBS512_E4818, SbBS512_E3571, imp, SbBS512_E0610

Subsystem: Lipopolysaccharide Biosynthesis Recycling